MNXR181404: alcohol dehydrogenase [NAD(P)+]

Reaction: NADH (MNXM10) + decanal (MNXM7260) = neoisomenthol (MNXM12445) + NAD(+) (MNXM8)
Not balanced or not checked.
EC numbers: 1.1.1.71 (alcohol dehydrogenase [NAD(P)(+)])

The same reaction in each source database:
- ModelSEED rxn36070 (alcohol dehydrogenase [NAD(P)+]; ALCOHOL-DEHYDROGENASE-NADP+-RXN.c.metaexp.CPD-4945_CPD-8490_NAD_NADH; alcohol dehydrogenase [NAD(P)]; alcohol:NAD(P)+ oxidoreductase; aldehyde reductase (NADPH/NADH); retinal reductase): NAD + H+ + (+)-neoisomenthol = NADH + Decanal
